Organism: Homo sapiens
Source: HGNC, mainclass

Members (3):
- SHLD1, SHLD2, SHLD3

Category: Shieldin complex